phenylsulfonylfluoride
Mus musculus, Comparative Toxicogenomics Database, MeSH C056032

Interactions in context:
- phenylsulfonylfluoride binds to and results in decreased activity of ACHE protein (PMID 31226285)
